Candidate Homo sapiens genes, from OCR of the figure and alias matching: CMPK2, NLRP3, CGAS

Caption: The diagram encapsulates our hypothesis that cytidine/uridine monophosphate kinase 2 (CMPK2) promotes the progression of allergic rhinitis by activating the NLRP3 inflammasome via the mitochondrial DNA (mtDNA)‐STING signalling pathway. Stimulation by house dust mite (HDM) results in the up‐regulation of CMPK2 expression and induces mitochondrial dysfunction, consequently causing the release of mtDNA into the cytoplasm. This release activates the STING signalling pathway, which subsequently leads to the activation of the NLRP3 inflammasome. Inhibition of CMPK2 and the STING signalling pathway can significantly mitigate the activation of the NLRP3 inflammasome, thereby alleviating allergic rhinitis. cGAS, cyclic GMP‐AMP synthase; HDM, house dust mite; ROS, reactive oxygen species
Paper: CMPK2 promotes NLRP3 inflammasome activation via mtDNA‐STING pathway in house dust mite‐induced allergic rhinitis. YaoMing Zheng, et al. Clin Transl Med. 2025 Jan;15(1). PMC11726638, F9
Pathway figure: Diagram encapsulates our hypothesis that cytidine/uridine monophosphate kinase 2 (CMPK2) promotes the progression of allergic rhinitis by activating the NLRP3 inflammasome via the mitochondrial DNA (mtDNA)‐STING signalling pathway
